One subsystem of iECDH10B_1368, a genome-scale metabolic model of Escherichia coli str. K-12 substr. DH10B: 71 reactions and 56 genes.

- Undecaprenyl-diphospho N-acetylglucosamine-N-acetylmannosaminuronate-N-acetamido-4,6-dideoxy-D-galactose [cytosol] => Undecaprenyl-diphospho N-acetylglucosamine-N-acetylmannosaminuronate-N-acetamido-4,6-dideoxy-D-galactose [periplasm]. Enterobacterial common antigen transferase (flippase, cytoplasm to periplasm), encoded by wzxE.
- 2 Undecaprenyl-diphospho N-acetylglucosamine-N-acetylmannosaminuronate-N-acetamido-4,6-dideoxy-D-galactose => (enterobacterial common antigen)x2 undecaprenyl-diphosphate + H+ + Undecaprenyl diphosphate in the periplasm. Enterobacterial common antigen polymerase (periplasm), encoded by wzyE and wzzE.
- (enterobacterial common antigen)x2 undecaprenyl-diphosphate + Undecaprenyl-diphospho N-acetylglucosamine-N-acetylmannosaminuronate-N-acetamido-4,6-dideoxy-D-galactose => (enterobacterial common antigen)x3 undecaprenyl-diphosphate + H+ + Undecaprenyl diphosphate in the periplasm. Enterobacterial common antigen polymerase (periplasm), encoded by wzyE and wzzE.
- (enterobacterial common antigen)x3 undecaprenyl-diphosphate + Undecaprenyl-diphospho N-acetylglucosamine-N-acetylmannosaminuronate-N-acetamido-4,6-dideoxy-D-galactose => (enterobacterial common antigen)x4 undecaprenyl-diphosphate + H+ + Undecaprenyl diphosphate in the periplasm. Enterobacterial common antigen polymerase (periplasm), encoded by wzyE and wzzE.
- Core oligosaccharide lipid A + (enterobacterial common antigen)x4 undecaprenyl-diphosphate => (enterobacterial common antigen)x4 core oligosaccharide lipid A + H+ + Undecaprenyl diphosphate in the periplasm. Enterobacterial common antigen (x4) O-antigen ligase (periplasm), encoded by rfaL.
- ATP [cytosol] + (enterobacterial common antigen)x4 core oligosaccharide lipid A [periplasm] + H2O [cytosol] => ADP [cytosol] + (enterobacterial common antigen)x4 core oligosaccharide lipid A [extracellular space] + H+ [cytosol] + Phosphate [cytosol]. Enterobacterial common antigen (x4) core oligosaccharide lipid A transport via ABC system (periplasm to extracellular), encoded by yhbN and yhbG and yrbK and yjgP and yjgQ.
- Core oligosaccharide lipid A + Undecaprenyl diphosphate => Core oligosaccharide lipid A diphosphate + Undecaprenyl phosphate in the periplasm. Lipid A core kinase (periplasm), encoded by yeiU.
- ATP [cytosol] + Core oligosaccharide lipid A diphosphate [periplasm] + H2O [cytosol] => ADP [cytosol] + Core oligosaccharide lipid A diphosphate [extracellular space] + H+ [cytosol] + Phosphate [cytosol]. Core oligosaccharide lipid A diphosphate transport via ABC system (periplasm to extracellular), encoded by yhbN and yhbG and yrbK and yjgP and yjgQ.
- Undecaprenyl phosphate [periplasm] => Undecaprenyl phosphate [cytosol]. Undecaprenyl phosphate transport (cytoplasm to periplasm), no gene assigned.
- Undecaprenyl phosphate + Uridine 5''-diphospho-{beta}-4-deoxy-4-formamido-L-arabinose => Undecaprenyl phosphate-4-amino-4-formyl-L-arabinose + UDP in the cytosol. Undecaprenyl phosphate-L-Ara4FN transferase, encoded by arnC.
- H2O + Undecaprenyl phosphate-4-amino-4-formyl-L-arabinose => Formate + Undecaprenyl phosphate-4-amino-4-deoxy-L-arabinose in the cytosol. Undecaprenyl phosphate-L-Ara4FN formylase, encoded by yfbH.
- Undecaprenyl phosphate-4-amino-4-deoxy-L-arabinose [cytosol] => Undecaprenyl phosphate-4-amino-4-deoxy-L-arabinose [periplasm]. Transport (cytoplasm to periplasm), encoded by yfbW and yfbJ.
- Core oligosaccharide lipid A + Undecaprenyl phosphate-4-amino-4-deoxy-L-arabinose => 4-Amino-4-deoxy-L-arabinose modified core oligosaccharide lipid A + Undecaprenyl phosphate in the periplasm. 4-amino-4-deoxy-L-arabinotransferase (LPS lipid A modification, periplasmic face of membrane)), encoded by arnT.
- 4-Amino-4-deoxy-L-arabinose modified core oligosaccharide lipid A [periplasm] + ATP [cytosol] + H2O [cytosol] => 4-Amino-4-deoxy-L-arabinose modified core oligosaccharide lipid A [extracellular space] + ADP [cytosol] + H+ [cytosol] + Phosphate [cytosol]. Arabinose modified core oligosaccharide lipid A transport via ABC system (periplasm to extracellular), encoded by yhbN and yhbG and yrbK and yjgP and yjgQ.
- D-Arabinose 5-phosphate + H2O + Phosphoenolpyruvate => 3-Deoxy-D-manno-octulosonate 8-phosphate + Phosphate in the cytosol. 3-deoxy -D-manno-octulosonic -acid 8-phosphate synthase (EC 2.5.1.55), encoded by kdsA.
- H2O + 3-Deoxy-D-manno-octulosonate 8-phosphate => 3-Deoxy-D-manno-2-octulosonate + Phosphate in the cytosol. 3-deoxy-manno-octulosonate-8-phosphatase (EC 3.1.3.45), encoded by kdsC.
- CTP + 3-Deoxy-D-manno-2-octulosonate => CMP-3-deoxy-D-manno-octulosonate + Diphosphate in the cytosol. 3-deoxy-manno-octulosonate cytidylyltransferase (EC 2.7.7.38), encoded by kdsB.
- CMP-3-deoxy-D-manno-octulosonate + 2,3,2'3'-Tetrakis(beta-hydroxymyristoyl)-D-glucosaminyl-1,6-beta-D-glucosamine 1,4'-bisphosphate => CMP + H+ + KDO-lipid IV(A) in the cytosol. 3-deoxy-D-manno-octulosonic acid transferase (EC 2.4.99.12), encoded by kdtA.
- CMP-3-deoxy-D-manno-octulosonate + KDO-lipid IV(A) => CMP + H+ + KDO(2)-lipid IV(A) in the cytosol. 3-deoxy-D-manno-octulosonic acid transferase (EC 2.4.99.13), encoded by kdtA.
- Dodecanoyl-ACP (n-C12:0ACP) + KDO(2)-lipid IV(A) => Acyl carrier protein + KDO(2)-lipid IV(A) with laurate in the cytosol. Endotoxin Synthesis (lauroyl transferase) (EC 2.3.1.241), encoded by lpxL.
- (R)-3-Hydroxytetradecanoyl-[acyl-carrier protein] + UDP-N-acetyl-D-glucosamine <=> Acyl carrier protein + UDP-3-O-(3-hydroxytetradecanoyl)-N-acetylglucosamine in the cytosol. UDP-N-acetylglucosamine acyltransferase (EC 2.3.1.129), encoded by acpP and lpxA.
- H2O + UDP-3-O-(3-hydroxytetradecanoyl)-N-acetylglucosamine => Acetate + UDP-3-O-(3-hydroxytetradecanoyl)-D-glucosamine in the cytosol. UDP-3-O-acetylglucosamine deacetylase (EC 3.5.1.108), encoded by lpxC.
- (R)-3-Hydroxytetradecanoyl-[acyl-carrier protein] + UDP-3-O-(3-hydroxytetradecanoyl)-D-glucosamine => Acyl carrier protein + H+ + UDP-2,3-bis(3-hydroxytetradecanoyl)glucosamine in the cytosol. UDP-3-O-(3-hydroxymyristoyl)glucosamine acyltransferase (EC 2.3.1.191), encoded by lpxD.
- 2,3-Bis(3-hydroxytetradecanoyl)-beta-D-glucosaminyl 1-phosphate + UDP-2,3-bis(3-hydroxytetradecanoyl)glucosamine => H+ + Lipid A Disaccharide + UDP in the cytosol. Lipid A disaccaride synthase (EC 2.4.1.182), encoded by lpxB.
- ATP + Lipid A Disaccharide => ADP + H+ + 2,3,2'3'-Tetrakis(beta-hydroxymyristoyl)-D-glucosaminyl-1,6-beta-D-glucosamine 1,4'-bisphosphate in the cytosol. Tetraacyldisaccharide 4'kinase (EC 2.7.1.130), encoded by lpxK.
- H2O + UDP-2,3-bis(3-hydroxytetradecanoyl)glucosamine => 2 H+ + 2,3-Bis(3-hydroxytetradecanoyl)-beta-D-glucosaminyl 1-phosphate + UMP in the cytosol. UDP-sugar hydrolase (EC 3.6.1.54), encoded by lpxH.
- KDO(2)-lipid IV(A) with laurate + Myristoyl-ACP (n-C14:0ACP) => Acyl carrier protein + KDO(2)-lipid (A) in the cytosol. Endotoxin Synthesis (myristoyl transferase) (EC 2.3.1.243), encoded by lpxM.
- ADP-L-glycero-D-manno-heptose + KDO(2)-lipid (A) => ADP + H+ + Heptosyl-kdo2-lipidA in the cytosol. Heptosyltransferase I (LPS core synthesis) (EC 2.4), encoded by rfaC.
- ADP-L-glycero-D-manno-heptose + Heptosyl-kdo2-lipidA => ADP + H+ + Heptosyl-heptosyl-kdo2-lipidA in the cytosol. Heptosyltransferase II (LPS core synthesis) (EC 2), encoded by rfaF.
- ATP + Heptosyl-heptosyl-kdo2-lipidA => ADP + H+ + Phospho-heptosyl-heptosyl-kdo2-lipidA in the cytosol. LPS heptose kinase I (LPS core synthesis), encoded by rfaP.
- ADP-L-glycero-D-manno-heptose + Phospho-heptosyl-heptosyl-kdo2-lipidA => ADP + H+ + Heptosyl-phospho-heptosyl-heptosyl-kdo2-lipidA in the cytosol. Heptosyltransferase III (LPS core synthesis), encoded by rfaQ.
- ATP + Heptosyl-phospho-heptosyl-heptosyl-kdo2-lipidA => ADP + H+ + Phospho-heptosyl-phospho-heptosyl-heptosyl-kdo2-lipidA in the cytosol. LPS heptose kinase II (LPS core synthesis), encoded by rfaY.
- CMP-3-deoxy-D-manno-octulosonate + Phospho-heptosyl-phospho-heptosyl-heptosyl-kdo2-lipidA => CMP + H+ + Kdo-phospho-heptosyl-phospho-heptosyl-heptosyl-kdo2-lipidA in the cytosol. 3-deoxy-D-manno-octulosonic acid transferase III (LPS core biosynthesis), encoded by rfaZ.
- DTDP-L-rhamnose + Kdo-phospho-heptosyl-phospho-heptosyl-heptosyl-kdo2-lipidA => DTDP + H+ + Inner core oligosaccharide lipid A (E coli) in the cytosol. Rhamnosyltransferase I (LPS core biosynthesis), encoded by rfaS.
- Inner core oligosaccharide lipid A (E coli) + UDPglucose => Glucosyl-inner core oligosaccharide lipid A + H+ + UDP in the cytosol. Glucosyltransferase I (LPS core synthesis), encoded by rfaG.
- Glucosyl-inner core oligosaccharide lipid A + UDPglucose => Galactosyl-glucosyl-inner core oligosaccharide lipid A + H+ + UDP in the cytosol. Galactosyltransferase I (LPS core synthesis), encoded by rfaB.
- Galactosyl-glucosyl-inner core oligosaccharide lipid A + UDPglucose => Glucosyl-galactosyl-glucosyl-inner core oligosaccharide lipid A + H+ + UDP in the cytosol. Glucosyltransferase II (LPS core synthesis), encoded by rfaI.
- Glucosyl-galactosyl-glucosyl-inner core oligosaccharide lipid A + UDPglucose => Glucosyl-glucosyl-galactosyl-glucosyl-inner core oligosaccharide lipid A + H+ + UDP in the cytosol. Glucosyltransferase III (LPS core synthesis), encoded by rfaJ.
- ADP-L-glycero-D-manno-heptose + Glucosyl-glucosyl-galactosyl-glucosyl-inner core oligosaccharide lipid A => ADP + Core oligosaccharide lipid A + H+ in the cytosol. Heptosyltransferase IV (LPS core synthesis) (EC 2.4.1.56), encoded by rfaK.
- ATP [cytosol] + Core oligosaccharide lipid A [cytosol] + H2O [cytosol] => ADP [cytosol] + Core oligosaccharide lipid A [periplasm] + H+ [cytosol] + Phosphate [cytosol]. Core oligosaccharide lipid A transport via ABC system (periplasm), encoded by msbA.
- ATP [cytosol] + Core oligosaccharide lipid A [periplasm] + H2O [cytosol] => ADP [cytosol] + Core oligosaccharide lipid A [extracellular space] + H+ [cytosol] + Phosphate [cytosol]. Core oligosaccharide lipid A transport via ABC system (periplasm to extracellular), encoded by yhbN and yhbG and yrbK and yjgP and yjgQ.
- Core oligosaccharide lipid A + H+ + Hexadecanoate (n-C16:0) => H2O + Hepta-acylated core oligosaccharide lipid A (E. coli) in the extracellular space. Core oligosaccharide lipid A:hexadecanoate transferase (n-C16:0) (extracellular membrane), encoded by crcA.
- Core oligosaccharide lipid A + (O16 antigen)x4 undecaprenyl diphosphate => H+ + (O16 antigen)x4 core oligosaccharide lipid A + Undecaprenyl diphosphate in the periplasm. O16 anitgen (x4) ligase (periplasm), encoded by rfaL.
- ATP [cytosol] + H2O [cytosol] + (O16 antigen)x4 core oligosaccharide lipid A [periplasm] => ADP [cytosol] + H+ [cytosol] + (O16 antigen)x4 core oligosaccharide lipid A [extracellular space] + Phosphate [cytosol]. O16 antigen (x4) core oligosaccharide lipid A transport via ABC system (periplasm to extracellular), encoded by yhbN and yhbG and yrbK and yjgP and yjgQ.
- ATP [cytosol] + H2O [cytosol] + KDO(2)-lipid (A) [cytosol] => ADP [cytosol] + H+ [cytosol] + KDO(2)-lipid (A) [periplasm] + Phosphate [cytosol]. Lipid A transport via ABC system (periplasm), encoded by msbA.
- ATP [cytosol] + H2O [cytosol] + KDO(2)-lipid (A) [periplasm] => ADP [cytosol] + H+ [cytosol] + KDO(2)-lipid (A) [extracellular space] + Phosphate [cytosol]. Lipid A transport via ABC system (periplasm to extracellular), encoded by yhbN and yhbG and yrbK and yjgP and yjgQ.
- H+ + Hexadecanoate (n-C16:0) + KDO(2)-lipid (A) => H2O + Hepta-acylated KDO(2)-lipid (A) in the extracellular space. Lipid A:hexadecanoate transferase (n-C16:0) (extracellular membrane), encoded by crcA.
- KDO(2)-lipid (A) + Phosphatidylethanolamine (dihexadec-9enoyl, n-C16:1) => 1,2-Diacyl-sn-glycerol (dihexadec-9-enoyl, n-C16:1) + Phosphoethanolamine KDO(2)-lipid (A) in the periplasm. Phosphoethanolamine transferase (c-C16:1), encoded by eptB.
- ATP [cytosol] + Phosphoethanolamine KDO(2)-lipid (A) [periplasm] + H2O [cytosol] => ADP [cytosol] + Phosphoethanolamine KDO(2)-lipid (A) [extracellular space] + H+ [cytosol] + Phosphate [cytosol]. Phosphoethanolamine lipid A transport via ABC system (periplasm to extracellular), encoded by yhbN and yhbG and yrbK and yjgP and yjgQ.
- KDO(2)-lipid (A) + Phosphatidylethanolamine (dioctadec-11-enoyl, n-C18:1) => 1,2-Diacyl-sn-glycerol (dioctadec-11-enoyl, n-C18:1) + Phosphoethanolamine KDO(2)-lipid (A) in the periplasm. Phosphoethanolamine transferase (c-C16:1), encoded by eptB.
- Cis-hexadec-9-enoyl-[acyl-carrier protein] (n-C16:1) + KDO(2)-lipid IV(A) => Acyl carrier protein + KDO(2)-lipid IV(A) with palmitoleoyl in the cytosol. Endotoxin Synthesis (palmitoleoyl ACP), encoded by lpxP.
- KDO(2)-lipid IV(A) with palmitoleoyl + Myristoyl-ACP (n-C14:0ACP) => Acyl carrier protein + Cold adapted KDO(2)-lipid (A) in the cytosol. Endotoxin Synthesis (myristoyl transferase), encoded by lpxM.
- ATP [cytosol] + H2O [cytosol] + Cold adapted KDO(2)-lipid (A) [cytosol] => ADP [cytosol] + H+ [cytosol] + Cold adapted KDO(2)-lipid (A) [periplasm] + Phosphate [cytosol]. Lipid (cold) A transport via ABC system (periplasm), encoded by msbA.
- ATP [cytosol] + H2O [cytosol] + Cold adapted KDO(2)-lipid (A) [periplasm] => ADP [cytosol] + H+ [cytosol] + Cold adapted KDO(2)-lipid (A) [extracellular space] + Phosphate [cytosol]. Cold lipid A transport via ABC system (periplasm to extracellular), encoded by yhbN and yhbG and yrbK and yjgP and yjgQ.
- ATP [cytosol] + H2O [cytosol] + KDO(2)-lipid IV(A) [periplasm] => ADP [cytosol] + H+ [cytosol] + KDO(2)-lipid IV(A) [extracellular space] + Phosphate [cytosol]. KDO(2)-lipid IV A transport via ABC system (periplasm to extracellular), encoded by yhbN and yhbG and yrbK and yjgP and yjgQ.
- Sedoheptulose 7-phosphate => D-Glycero-D-manno-heptose 7-phosphate in the cytosol. Sedoheptulose 7-phosphate isomerase (EC 5.3.1.28), encoded by lpcA.
- ATP + D-Glycero-D-manno-heptose 7-phosphate => ADP + D-Glycero-D-manno-heptose 1,7-bisphosphate + H+ in the cytosol. D-glycero-D-manno-heptose 7-phosphate kinase, encoded by rfaE.
- D-Glycero-D-manno-heptose 1,7-bisphosphate + H2O => D-Glycero-D-manno-heptose 1-phosphate + Phosphate in the cytosol. D-glycero-D-manno-heptose 1,7-bisphosphate phosphatase, encoded by gmhB.
- ATP + D-Glycero-D-manno-heptose 1-phosphate + H+ => ADP-D-glycero-D-manno-heptose + Diphosphate in the cytosol. D-glycero-D-manno-hepose 1-phosphate adenyltransferase (EC 2.7.7.70), encoded by rfaE.
- ADP-D-glycero-D-manno-heptose => ADP-L-glycero-D-manno-heptose in the cytosol. ADP-D-glycero-D-manno-heptose epimerase (EC 5.1.3.20), encoded by rfaD.
- NAD+ + UDP-D-glucuronate => CO2 + NADH + UDP-4-keto-pyranose in the cytosol. UDP-glucuronate C-4'' decarboxylase (EC 1.1.1.305), encoded by arnA.
- L-Glutamate + UDP-4-keto-pyranose <=> 2-Oxoglutarate + Uridine 5''-diphospho-{beta}-4-deoxy-4-amino-L-arabinose in the cytosol. UDP-4''-ketopentose:UDP-4-amino-4-deoxy-L-arabinose aminotransferase (EC 2.6.1.87), encoded by arnB.
- 10-Formyltetrahydrofolate + Uridine 5''-diphospho-{beta}-4-deoxy-4-amino-L-arabinose => H+ + 5,6,7,8-Tetrahydrofolate + Uridine 5''-diphospho-{beta}-4-deoxy-4-formamido-L-arabinose in the cytosol. UDP-L-Ara4N formyltransferase (EC 2.1.2.13), encoded by arnA.
- Acetyl-CoA + Rhamanosyl-N-acetylglucosamyl-undecaprenyl diphosphate => O-acetyl-rhamanosyl-N-acetylglucosamyl-undecaprenyl diphosphate + CoA in the cytosol. Rhamanosyl-N-acetylglucosamyl-undecaprenyl diphosphate O-acetyltransferase (LPS O16 antigen biosynthesis), encoded by wbbJ.
- O-acetyl-rhamanosyl-N-acetylglucosamyl-undecaprenyl diphosphate + UDPglucose => Glucosyl-O-acetyl-rhamanosyl-N-acetylglucosamyl-undecaprenyl diphosphate + H+ + UDP in the cytosol. Glucosyltransferase I (LPS O16 antigen biosynthesis), encoded by wbbK.
- Glucosyl-O-acetyl-rhamanosyl-N-acetylglucosamyl-undecaprenyl diphosphate + UDP-D-galacto-1,4-furanose => Galactofuranosyl-glucosyl-O-acetyl-rhamanosyl-N-acetylglucosamyl-undecaprenyl diphosphate + H+ + UDP in the cytosol. Galactofuranosyltransferase (LPS O16 antigen biosynthesis), encoded by wbbI.
- Galactofuranosyl-glucosyl-O-acetyl-rhamanosyl-N-acetylglucosamyl-undecaprenyl diphosphate + UDPglucose => H+ + O16 antigen undecaprenyl diphosphate + UDP in the cytosol. Glucosyltransferase II (LPS O16 antigen biosynthesis), no gene assigned.
- O16 antigen undecaprenyl diphosphate [cytosol] => O16 antigen undecaprenyl diphosphate [periplasm]. O16 antigen (flippase, cytoplasm to periplasm), encoded by rfbX.
- 2 O16 antigen undecaprenyl diphosphate => H+ + (O16 antigen)x2 undecaprenyl diphosphate + Undecaprenyl diphosphate in the periplasm. O16 antigen polymerase (periplasm), encoded by wbbH and cld.
- (O16 antigen)x2 undecaprenyl diphosphate + O16 antigen undecaprenyl diphosphate => H+ + (O16 antigen)x3 undecaprenyl diphosphate + Undecaprenyl diphosphate in the periplasm. O16 antigen polymerase (periplasm), encoded by wbbH and cld.
- (O16 antigen)x3 undecaprenyl diphosphate + O16 antigen undecaprenyl diphosphate => H+ + (O16 antigen)x4 undecaprenyl diphosphate + Undecaprenyl diphosphate in the periplasm. O16 antigen polymerase (periplasm), encoded by wbbH and cld.

Genes: yhbN, yhbG, yrbK, yjgP, yjgQ, rfaD, yeiU, msbA, rfaL, wzyE, wzzE, wzxE, lpxL, lpxM, lpxP, rfaB, rfaG, rfaI, rfaJ, rfaE, gmhB, rfaP, rfaY, rfaC, rfaF, rfaQ, rfaK, kdsC, kdsA, arnT, kdsB, crcA, lpxB, kdtA, rfaZ, wbbH, cld, rfbX, wbbI, wbbK, eptB, rfaS, lpcA, lpxK, arnA, arnB, lpxC, yfbW, yfbJ, yfbH, arnC, lpxH, lpxD, wbbJ, acpP, lpxA

Subsystem: Lipopolysaccharide Biosynthesis / Recycling